EIF1AX: innate immunity interactions
Curated in InnateDB. Organism: Homo sapiens.

- APP interacts with EIF1AX (physical association). protein array, PMID 21832049
- IKBKG interacts with EIF1AX (physical association). protein array, PMID 20098747